Enzyme: asparagusate reductase
EC 1.8.1.11
Class: Oxidoreductases > Acting on a sulfur group of donors > With NAD+ or NADP+ as acceptor
Systematic name: 3-sulfanyl-2-(sulfanylmethyl)propanoate:NAD+ oxidoreductase
Also called: asparagusate dehydrogenase; asparagusic dehydrogenase; asparagusate reductase (NADH2); NADH2:asparagusate oxidoreductase; 3-mercapto-2-mercaptomethylpropanoate:NAD+ oxidoreductase

Reaction:
- 3-sulfanyl-2-(sulfanylmethyl)propanoate + NAD+ = asparagusate + NADH + H+

Reactions in KEGG:
- Asparagusate + NADH + H+ <=> 3-Sulfanyl-2-(sulfanylmethyl)propanoate + NAD+ (R03761)

Substrates:
- 3-sulfanyl-2-(sulfanylmethyl)propanoate; NAD+

Products:
- asparagusate; NADH; H+

Comment:
- Also acts on lipoate.

History:
- EC 1.8.1.11 created 1978 as EC 1.6.4.7, transferred 2002 to EC 1.8.1.11

References:
- Yanagawa H and Egami F. Asparagusate dehydrogenases and lipoyl dehydrogenase from asparagus mitochondria. Biochim Biophys Acta 384:342-52 (1975) PMID:1125255
- Yanagawa H and Egami F. Asparagusate dehydrogenases and lipoyl dehydrogenase from asparagus mitochondria. Physical, chemical, and enzymatic properties. J Biol Chem 251:3637-44 (1976) PMID:180003
